Radon
Homo sapiens, Comparative Toxicogenomics Database, MeSH D011886

Radon results in decreased expression of mRNA:
- MIR1181, MIR1183, MIR1184-1, MIR1200, MIR1236, MIR1249, MIR1275, MIR1284, MIR1827, MIR1973, MIR208A, MIR3135A, MIR325, MIR452, MIR489, MIR492, MIR498, MIR543, MIR552, MIR553, MIR583, MIR601, MIR612, MIR634, MIR635, MIR638, MIR765, MIR874, MIR890, MIR920, MIR921, MIR934, MIR936, MIR940 (PMID 23294299)
- CDH1 (PMID 32949624)

Radon results in increased expression of mRNA:
- MIR1246, MIR1260A, MIR1264, MIR1297, MIR190A, MIR1913, MIR33B, MIR559, MIR629, MIR668, MIR744, MIR98, MIRLET7C (PMID 23294299)
- ACTA2, FN1, VIM (PMID 32949624)

Radon results in increased expression of protein:
- ACTA2, CDH2, CTNNB1, FN1, MMP2, SNAI1, TIMP2, VIM (PMID 32949624)
- HIF1A, HK2 (PMID 32198912)

Radon affects the expression of mRNA:
- MIR1265, MIR1290, MIR18A, MIR1908, MIR375, MIR494, MIR602, MIR665, MIR711 (PMID 23294299)

Radon results in increased mutagenesis of exon:
- AR, CHD4, TSC2 (PMID 30008631)

Radon results in decreased expression of protein:
- CDH1, GSK3B (PMID 32949624)
- SDHA (PMID 32198912)

Radon results in increased methylation of promoter:
- CDKN2A, MGMT (PMID 16902270)

Radon results in increased expression of protein modified form:
- MTOR (PMID 32949624)

Interactions in context:
- MK 2206 inhibits the reaction [Radon results in increased expression of ACTA2 protein] (PMID 32949624)
- ridaforolimus inhibits the reaction [Radon results in increased expression of ACTA2 protein] (PMID 32949624)
- MK 2206 inhibits the reaction [Radon results in decreased expression of CDH1 protein] (PMID 32949624)
- ridaforolimus inhibits the reaction [Radon results in decreased expression of CDH1 protein] (PMID 32949624)
- MK 2206 inhibits the reaction [Radon results in increased expression of CDH2 protein] (PMID 32949624)
- ridaforolimus inhibits the reaction [Radon results in increased expression of CDH2 protein] (PMID 32949624)
- MK 2206 inhibits the reaction [Radon results in increased expression of FN1 protein] (PMID 32949624)
- ridaforolimus inhibits the reaction [Radon results in increased expression of FN1 protein] (PMID 32949624)
- GSTM1 gene mutant form results in increased susceptibility to Radon (PMID 24852519)
- GSTT1 gene mutant form results in increased susceptibility to Radon (PMID 24852519)
- IL6 promoter SNP affects the susceptibility to Radon (PMID 26372664)
- MK 2206 inhibits the reaction [Radon results in increased expression of MTOR protein modified form] (PMID 32949624)
- ridaforolimus inhibits the reaction [Radon results in increased expression of MTOR protein modified form] (PMID 32949624)
- MK 2206 inhibits the reaction [Radon results in increased expression of SNAI1 protein] (PMID 32949624)
- ridaforolimus inhibits the reaction [Radon results in increased expression of SNAI1 protein] (PMID 32949624)
- MK 2206 inhibits the reaction [Radon results in increased expression of VIM protein] (PMID 32949624)
- ridaforolimus inhibits the reaction [Radon results in increased expression of VIM protein] (PMID 32949624)

Effects on cell and tissue processes:
- MK 2206 inhibits the reaction [Radon results in increased activation of protein kinase B activity], in Bronchi, Epithelial Cells, Cell Line, Transformed (PMID 32949624)
- Radon results in increased activation of protein kinase B activity, in Bronchi, Epithelial Cells, Cell Line, Transformed (PMID 32949624)
- ridaforolimus inhibits the reaction [Radon results in increased activation of protein kinase B activity], in Bronchi, Epithelial Cells, Cell Line, Transformed (PMID 32949624)
- Radon results in increased apoptotic process, in Bronchi, Epithelial Cells, Cell Line (PMID 22891884)
- Radon results in increased ATP metabolic process, in Bronchi, Epithelial Cells, Cell Line, Transformed (PMID 32949624)
- [Radon results in increased ATP metabolic process] which results in increased abundance of Adenosine Triphosphate, in Bronchi, Epithelial Cells, Cell Line, Transformed (PMID 32949624)
- Radon results in increased cell population proliferation, in Lung, Cell Line (PMID 32198912)
- Radon affects glucose metabolic process, in Lung, Cell Line, Intracellular Space (PMID 32198912)
- [Radon affects glucose metabolic process] which results in increased abundance of Glucose, in Lung, Cell Line, Intracellular Space (PMID 32198912)
- Radon affects hypomethylation of CpG island, in Blood (PMID 30906879)
- Radon affects hypomethylation of CpG island, in Fetal Blood (PMID 30906879)
- Radon affects lactate metabolic process, in Lung, Cell Line, Intracellular Space (PMID 32198912)
- [Radon affects lactate metabolic process] which results in increased abundance of Lactic Acid, in Lung, Cell Line, Intracellular Space (PMID 32198912)
- MK 2206 inhibits the reaction [Radon results in increased negative regulation of cell adhesion], in Bronchi, Epithelial Cells, Cell Line, Transformed (PMID 32949624)
- Radon results in increased negative regulation of cell adhesion, in Bronchi, Epithelial Cells, Cell Line, Transformed (PMID 32949624)
- ridaforolimus inhibits the reaction [Radon results in increased negative regulation of cell adhesion], in Bronchi, Epithelial Cells, Cell Line, Transformed (PMID 32949624)
- Radon results in increased negative regulation of mitotic cell cycle, in Bronchi, Epithelial Cells, Cell Line (PMID 22891884)
- Radon results in increased negative regulation of superoxide dismutase activity, in Bronchi, Epithelial Cells, Cell Line, Transformed (PMID 32949624)
- Radon results in increased positive regulation of epithelial cell migration, in Bronchi, Epithelial Cells, Cell Line, Transformed (PMID 32949624)
- MK 2206 inhibits the reaction [Radon results in increased positive regulation of epithelial cell proliferation], in Bronchi, Epithelial Cells, Cell Line, Transformed (PMID 32949624)
- Radon results in increased positive regulation of epithelial cell proliferation, in Bronchi, Epithelial Cells, Cell Line, Transformed (PMID 32949624)
- ridaforolimus inhibits the reaction [Radon results in increased positive regulation of epithelial cell proliferation], in Bronchi, Epithelial Cells, Cell Line, Transformed (PMID 32949624)
- MK 2206 inhibits the reaction [Radon results in increased positive regulation of epithelial to mesenchymal transition], in Bronchi, Epithelial Cells, Cell Line, Transformed (PMID 32949624)
- Radon results in increased positive regulation of epithelial to mesenchymal transition, in Bronchi, Epithelial Cells, Cell Line, Transformed (PMID 32949624)
- ridaforolimus inhibits the reaction [Radon results in increased positive regulation of epithelial to mesenchymal transition], in Bronchi, Epithelial Cells, Cell Line, Transformed (PMID 32949624)
- Radon results in increased positive regulation of mitochondrial membrane potential, in Bronchi, Epithelial Cells, Cell Line, Transformed (PMID 32949624)
- Radon results in increased positive regulation of phosphatidylinositol 3-kinase signaling, in Bronchi, Epithelial Cells, Cell Line, Transformed (PMID 32949624)
- Radon results in increased positive regulation of reactive oxygen species biosynthetic process, in Bronchi, Epithelial Cells, Cell Line, Transformed (PMID 32949624)
- Radon results in increased reactive oxygen species metabolic process, in Bronchi, Epithelial Cells, Cell Line (PMID 22891884)
